# INO4 regulon

Organism: Candida glabrata CBS138
Source: YEASTRACT+
Targets: 1 genes: 0 with DNA binding evidence, 1 with expression evidence, 0 with both
Sign: positive means that the factor raises the gene's expression

Northern blot - wt vs TF mutant (indirect evidence; PMID 19875437). Strain CBS138. Condition: Inositol presence. Genes positively regulated (1):
INO1

Northern blot - wt vs TF mutant (indirect evidence; PMID 19875437). Strain CBS138. Condition: Control. Genes positively regulated (1):
INO1

Northern blot - wt vs TF mutant (indirect evidence; PMID 19875437). Strain CBS138. Condition: Inositol-free medium. Genes positively regulated (1):
INO1

Systematic name: CAGL0I07359g
